Category: SLIT
Organism: Homo sapiens
Source: CellChatDB complex, pathway

Members (4):
1. ROBO1, ROBO2, SLIT1, SLIT2